AHA1 (SGD:S000002622)
GO-CAM causal activity model. Organism: Saccharomyces cerevisiae S288C.

Annotated activities:
- AHA1 has ATPase activator activity; input HSP82 [direct assay: PMID 12504007]
- AHA1 acts in protein folding [physical interaction: PMID 12504007]
- AHA1 has protein-folding chaperone binding [direct assay: PMID 12504007]
Other statements:
- AHA1 (located in cytoplasm) [direct assay: PMID 39739753]